Candidate Homo sapiens genes, from OCR of the figure and alias matching: MAPK12, MAPK11, MAPK10, MAPK1, MAPK3, MAPK8, MAPK9, MAPK14, MAPK13

Caption: Promotion of vegetative growth can be achieved through two converging pathways: Mdf1p binds to the MATα2 protein to cooperatively inhibit haploid-specific genes that encode key components of the mating pathway (MAPK pathway) and thereby suppresses the mating behavior of budding yeast to limit the cost of mating, as revealed in a previous study by our group; and Mdf1p binds to Snf1p to turn off glucose-repressed genes and turn on glucose-induced genes, thus enhancing the activity of the glucose signaling pathway.
Paper: Pleiotropy of the de novo-originated gene MDF1. Dan Li, et al. Sci Rep. 2014;4:7280. PMC4250933, Figure 3
Pathway figure: Pleiotropy of the de novo-originated gene MDF1
